An enzyme

Reaction:
* dTDP-4-dehydro-6-deoxy-alpha-D-glucose = dTDP-4-dehydro-beta-L-rhamnose

Reactions in KEGG:
* dTDP-4-oxo-6-deoxy-D-glucose <=> dTDP-4-dehydro-beta-L-rhamnose (R06514)

Substrates:
* dTDP-4-dehydro-6-deoxy-alpha-D-glucose

Products:
* dTDP-4-dehydro-beta-L-rhamnose

Pathways:
* Streptomycin biosynthesis (map00521)
* Polyketide sugar unit biosynthesis (map00523)
* O-Antigen nucleotide sugar biosynthesis (map00541)
* Metabolic pathways (map01100)
* Biosynthesis of secondary metabolites (map01110)

Name of this enzyme: dTDP-4-dehydrorhamnose 3,5-epimerase
EC 5.1.3.13
Class: Isomerases > Racemases and epimerases > Acting on carbohydrates and derivatives
Systematic name: dTDP-4-dehydro-6-deoxy-alpha-D-glucose 3,5-epimerase
Also called: dTDP-L-rhamnose synthetase; dTDP-L-rhamnose synthase; thymidine diphospho-4-ketorhamnose 3,5-epimerase; TDP-4-ketorhamnose 3,5-epimerase; dTDP-4-dehydro-6-deoxy-D-glucose 3,5-epimerase; TDP-4-keto-L-rhamnose-3,5-epimerase

Comment:
* The enzyme occurs in a complex with EC 1.1.1.133 dTDP-4-dehydrorhamnose reductase.

Orthologs:
* dTDP-4-dehydrorhamnose 3,5-epimerase/reductase (rfbCD, rmlCD, K23987)
* dTDP-4-dehydrorhamnose 3,5-epimerase (rfbC, rmlC, K01790): E. coli rfbC

History:
* EC 5.1.3.13 created 1972

References:
* Gaugler RW and Gabriel O. Biological mechanisms involved in the formation of deoxy sugars. VII. Biosynthesis of 6-deoxy-L-talose. J Biol Chem 248:6041-9 (1973) PMID:4199258
* Melo A and Glaser L. The mechanism of 6-deoxyhexose synthesis. II. Conversion of deoxythymidine diphosphate 4-keto-6-deoxy-D-glucose to deoxythymidine diphosphate L-rhamnose. J Biol Chem 243:1475-8 (1968) PMID:4384782
